Interplay of histidine residues of the Alzheimer’s disease AB peptide governs its Zn-induced oligomerization
Interplay of histidine residues of the Alzheimer’s disease Aβ peptide governs its Zn-induced oligomerization. Andrey N. Istrate, et al. Sci Rep. 2016;6:21734. PMC4761979, F5

The peptide concentration ~2.5 mM. Red arrows show sequential assignment pathway in the region of HN–Hα correlations. Blue lines indicate resonances of the representative signals of the dimer complex, green lines correspond to the signals of the monomeric zinc-peptide complex.

Text mining of the figure suggests these Mus musculus genes: hy1, hy2, H8
